Glycine biosynthesis in Streptococcus suis (strain 05ZYH33)

Class: Amino-acid biosynthesis

Sub-pathway: glycine from L-serine
Step 1 of 1: Serine hydroxymethyltransferase, gene glyA (SSU05_0852), UniProt A4VUM9, EC 2.1.2.1
  (6R)-5,10-methylene-5,6,7,8-tetrahydrofolate + glycine + H2O = (6S)-5,6,7,8-tetrahydrofolate + L-serine [RHEA:15481]
  Cofactors: pyridoxal 5'-phosphate
  Location: Cytoplasm
  Function: Catalyzes the reversible interconversion of serine and glycine with tetrahydrofolate (THF) serving as the one-carbon carrier. This reaction serves as the major source of one-carbon groups required for the biosynthesis of purines, thymidylate, methionine, and other important biomolecules. Also exhibits THF-independent aldolase activity toward beta-hydroxyamino acids, producing glycine and aldehydes, via a retro-aldol mechanism.
  Evidence for the pathway: by sequence model
